Pathway figure: DNA interstrand crosslink repair and cancer
Paper: DNA interstrand crosslink repair and cancer. Andrew J. Deans, et al. Nat Rev Cancer. ;11(7):467-480. PMC3560328, F3
Text mining of the figure suggests these Homo sapiens genes: ERCC1, FANCM, FANCD2, RAD51, RAD51C, BRCA2, BRCA1, MUS81, EME1, FAN1, REV1, BLM, NIN

Caption: In cells in G1 phase of the cell cycle, nucleotide excision repair (NER) can remove a subset of interstrand crosslinks (ICLs). Excision by XPF–ERCC1 is followed by translesion synthesis, and excision of the ‘flipped out’ ICL. However, some lesions cannot be bypassed in this manner and a futile cycle of repair involving excision and ligation occurs. During S phase, a partially processed intermediate may be encountered by a replication fork, which leads to the collapse of the replication fork and the formation of a one-ended double-strand break (DSB). These collapses are probably avoided by FANCM-mediated fork regression and stabilization of the fork by the Fanconi anaemia (FA) pathway. This FA-stabilized homologous recombination (HR) intermediate (highlighted by beige circles) allows the nascent leading strand of DNA synthesis (indicated by a green arrow) to be extended by translesion synthesis polymerases (Pol; black dashed arrow). Unhooking of the ICL by coordinated incision by the 5′- and the 3′-flap endonucleases allows extension past the lesion. HR is then completed and replication can be re-established. If a second replication fork has encountered the ICL from the opposite direction, unhooking on the 3′ side cuts the leading strand template. The extension of the ‘left-hand’ leading strand would lead to its joining with the lagging strand of the right-hand fork, followed by second end capture and extension of the right-hand leading strand and the left-hand template strand. This process would complete replication without the re-initiation of lagging strand synthesis but would generate a double Holliday junction. This structure is resolved by the BLM-containing complex or may in some instances be cut by structure-specific nucleases (not shown). FAN1, Fanconi-associated nuclease 1.
